MNXR163673: reaction in the MetaNetX namespace

Reaction: H(+) (MNXM1) + 9-Hydroxy-12-oxo-10(E),15(Z)-octadecadienoic acid (MNXM468354) + NADPH (MNXM738702) = NADP(+) (MNXM5) + 9-Hydroxy-12-oxo-15(Z)-octadecenoic acid (MNXM814704)
Mass and charge balanced.
Compounds:
- H(+) (MNXM1; mnx:PROTON), H, charge 1, SMILES [H+]
- 9-Hydroxy-12-oxo-10(E),15(Z)-octadecadienoic acid (MNXM468354; chebi:182960), C18H30O4, charge 0, SMILES CC/C=C\CCC(=O)/C=C/C(O)CCCCCCCC(=O)O
- NADPH (MNXM738702; chebi:57783), C21H26N7O17P3, charge -4, SMILES NC(=O)C1=CN([C@@H]2O[C@H](COP(=O)([O-])OP(=O)([O-])OC[C@H]3O[C@@H](N4C=NC5=C4N=CN=C5N)[C@H](OP(=O)([O-])[O-])[C@@H]3O)[C@@H](O)[C@H]2O)C=CC1
- NADP(+) (MNXM5; chebi:58349), C21H25N7O17P3, charge -3, SMILES NC(=O)C1=CC=C[N+]([C@@H]2O[C@H](COP(=O)([O-])OP(=O)([O-])OC[C@H]3O[C@@H](N4C=NC5=C4N=CN=C5N)[C@H](OP(=O)([O-])[O-])[C@@H]3O)[C@@H](O)[C@H]2O)=C1
- 9-Hydroxy-12-oxo-15(Z)-octadecenoic acid (MNXM814704; chebi:182622), C18H32O4, charge 0, SMILES CC/C=C\CCC(=O)CCC(O)CCCCCCCC(=O)O
EC numbers: 1.3.1.-

The same reaction in each source database:
- KEGG R12141: 9-Hydroxy-12-oxo-10(E),15(Z)-octadecadienoic acid + NADPH + H+ <=> 9-Hydroxy-12-oxo-15(Z)-octadecenoic acid + NADP+
